Ligand: SIGLEC9
Organism: Homo sapiens
Protein name: Sialic acid-binding Ig-like lectin 9

Receptors in cell-cell communication lists:
MUC1 (Mucin-1): listed by ConnectomeDB2025, ICELLNET (via LIANA), ICELLNET v2, NicheNet v2; PMID 27595232, 24045940
ADGRA2 (Adhesion G protein-coupled receptor A2): listed by Cellinker (via LIANA), NicheNet v2
BOC (Brother of CDO): listed by Cellinker (via LIANA), NicheNet v2
CD33 (Myeloid cell surface antigen CD33): listed by Cellinker (via LIANA), NicheNet v2
IFNGR1 (Interferon gamma receptor 1): listed by Cellinker (via LIANA), NicheNet v2
IL1RL1 (Interleukin-1 receptor-like 1): listed by Cellinker (via LIANA), NicheNet v2
MAG (Myelin-associated glycoprotein): listed by Cellinker (via LIANA), NicheNet v2
SIGLEC10 (Sialic acid-binding Ig-like lectin 10): listed by Cellinker (via LIANA), NicheNet v2
SIGLEC15 (Sialic acid-binding Ig-like lectin 15): listed by Cellinker (via LIANA), NicheNet v2
SIGLEC7 (Sialic acid-binding Ig-like lectin 7): listed by Cellinker (via LIANA), NicheNet v2
TNFRSF11B (Tumor necrosis factor receptor superfamily member 11B): listed by Cellinker (via LIANA), NicheNet v2